Systematic summary of survival and death signalling during the life of hair follicle stem cells
A systematic summary of survival and death signalling during the life of hair follicle stem cells. Xi-Min Hu, et al. Stem Cell Res Ther. 2021;12:453. PMC8359037, F5

The BMP signalling pathway in HFSCs. The BMP pathway is initiated by a BMP dimer connecting with a specific receptor. Then, the dimer phosphorylates and activates R-Smad (Smads 1/5/8), which subsequently associate with the co-Smad partner Smad 4. The T-shaped lines indicate inhibitory interactions involved in this pathway, and the solid arrows indicate activating interactions
